RHEA:85551: 5alpha-androstan-3,11,17-trione + NADPH + H(+) = 3alpha-hydroxy-5alpha-androstan-11,17-dione + NADP(+)

Left side:
- 5alpha-androstan-3,11,17-trione [5alpha-Androstane-3,11,17-trione]: CHEBI:34463; formula C19H26O3, charge 0; SMILES C[C@]12CCC(=O)C[C@@H]1CC[C@@H]1[C@@H]2C(=O)C[C@]2(C)C(=O)CC[C@@H]12
- NADPH [NADPH(4−)]: CHEBI:57783; formula C21H26N7O17P3, charge -4; SMILES NC(=O)C1=CN([C@@H]2O[C@H](COP(=O)([O-])OP(=O)([O-])OC[C@H]3O[C@@H](n4cnc5c(N)ncnc54)[C@H](OP(=O)([O-])[O-])[C@@H]3O)[C@@H](O)[C@H]2O)C=CC1
- H(+) [hydron]: CHEBI:15378; formula H, charge 1; SMILES [H+]
Right side:
- 3alpha-hydroxy-5alpha-androstan-11,17-dione [11-Ketoandrosterone]: CHEBI:34134; formula C19H28O3, charge 0; SMILES C[C@]12CC[C@@H](O)C[C@@H]1CC[C@@H]1[C@@H]2C(=O)C[C@]2(C)C(=O)CC[C@@H]12
- NADP(+) [NADP(3−)]: CHEBI:58349; formula C21H25N7O17P3, charge -3; SMILES NC(=O)c1ccc[n+]([C@@H]2O[C@H](COP(=O)([O-])OP(=O)([O-])OC[C@H]3O[C@@H](n4cnc5c(N)ncnc54)[C@H](OP(=O)([O-])[O-])[C@@H]3O)[C@@H](O)[C@H]2O)c1
Reaction SMILES (left to right): [H][C@@]12CC[C@@]3([H])[C@]4([H])CCC(=O)[C@@]4(C)CC(=O)[C@]3([H])[C@@]1(C)CCC(=O)C2.NC(=O)C1=CN([C@@H]2O[C@H](COP(=O)([O-])OP(=O)([O-])OC[C@H]3O[C@@H](N4C=NC5=C4N=CN=C5N)[C@H](OP(=O)([O-])[O-])[C@@H]3O)[C@@H](O)[C@H]2O)C=CC1.[H+]>>[H][C@@]12CC[C@@]3([H])[C@]4([H])CCC(=O)[C@@]4(C)CC(=O)[C@]3([H])[C@@]1(C)CC[C@@H](O)C2.NC(=O)C1=CC=C[N+]([C@@H]2O[C@H](COP(=O)([O-])OP(=O)([O-])OC[C@H]3O[C@@H](N4C=NC5=C4N=CN=C5N)[C@H](OP(=O)([O-])[O-])[C@@H]3O)[C@@H](O)[C@H]2O)=C1
Status: approved, chemically balanced.
Gene Ontology function: GO:0140169 3-alpha-hydroxysteroid 3-dehydrogenase [NAD(P)+] activity
Specific form of: a 3alpha-hydroxysteroid + NADP(+) = a 3-oxosteroid + NADPH + H(+) (RHEA:34783)

Enzymes curated in Swiss-Prot (5 proteins, 4 organisms):
- Homo sapiens (Human): AKR1C4, Aldo-keto reductase family 1 member C4 (P17516; physiological direction left-to-right; experimental; PMID:31926269); AKR1C2, Aldo-keto reductase family 1 member C2 (P52895; physiological direction left-to-right; experimental; PMID:31926269)
- Bos taurus (Bovine): AKR1C4, Aldo-keto reductase family 1 member C4 (P52898; physiological direction left-to-right; by similarity)
- Macaca fascicularis (Crab-eating macaque) (Cynomolgus monkey): AKR1C4, Aldo-keto reductase family 1 member C4 (Q95JH5; physiological direction left-to-right; by similarity)
- Macaca fuscata fuscata (Japanese macaque): AKR1C4, Aldo-keto reductase family 1 member C4 (Q95JH4; physiological direction left-to-right; by similarity)

Literature: PMID:31926269
